EC 2.3.3.14: homocitrate synthase

Other names: 2-hydroxybutane-1,2,4-tricarboxylate 2-oxoglutarate-lyase (CoA-acetylating); acetyl-coenzyme A:2-ketoglutarate C-acetyl transferase; homocitrate synthetase
Class: Transferases (EC 2.-.-.-) > Acyltransferases (EC 2.3.-.-) > Acyl groups converted into alkyl groups on transfer (EC 2.3.3.-)
Reaction catalysed:
- acetyl-CoA + 2-oxoglutarate + H2O = (2R)-homocitrate + CoA + H(+)
Rhea reactions: acetyl-CoA + 2-oxoglutarate + H2O = (2R)-homocitrate + CoA + H(+) (RHEA:12929)
Comments:
- Belongs in the alpha-aminoadipate pathway of lysine synthesis, along with EC 4.2.1.36.
- Also acts with oxaloacetate as substrate, but more slowly.
- Formerly EC 4.1.3.21.
Cofactors recorded on its proteins: Mg(2+) (17), Mn(2+) (17), Zn(2+) (1), Co(2+) (1)
Pathways recorded on its proteins:
- Amino-acid biosynthesis; L-lysine biosynthesis via AAA pathway; L-alpha-aminoadipate from 2-oxoglutarate (17)
- Organic acid metabolism; 2-oxosuberate biosynthesis (5)

Swiss-Prot proteins (35 in 32 organisms):
- Azospirillum brasilense: nifV (P70728)
- Azotobacter chroococcum mcd 1: nifV (P23122)
- Azotobacter vinelandii: nifV (P05342)
- Cereibacter sphaeroides (Rhodobacter sphaeroides): nifV (Q01181)
- Clostridium pasteurianum: nifV-ALPHA (Q00853), nifV-OMEGA (Q00852)
- Enterobacter agglomerans (Erwinia herbicola) (Pantoea agglomerans): nifV (Q52070)
- Frankia alni: nifV (Q47884)
- Frankia sp. (strain FaC1): nifV (P54610)
- Klebsiella pneumoniae: nifV (P05345)
- Methanocaldococcus jannaschii (strain ATCC 43067 / DSM 2661 / JAL-1 / JCM 10045 / NBRC 100440) (Methanococcus jannaschii): aksA (Q57926)
- Methanopyrus kandleri (strain AV19 / DSM 6324 / JCM 9639 / NBRC 100938): aksA (Q8TW28)
- Methanosarcina acetivorans (strain ATCC 35395 / DSM 2834 / JCM 12185 / C2A): aksA (Q8TKQ6)
- Methanosarcina mazei (strain ATCC BAA-159 / DSM 3647 / Goe1 / Go1 / JCM 11833 / OCM 88) (Methanosarcina frisia): aksA (P58967)
- Methanothermobacter thermautotrophicus (strain ATCC 29096 / DSM 1053 / JCM 10044 / NBRC 100330 / Delta H) (Methanobacterium thermoautotrophicum): aksA (O27667)
- Nostoc sp. (strain PCC 7120 / SAG 25.82 / UTEX 2576): nifV1 (Q44290), nifV2 (P58637)
- Penicillium rubens (strain ATCC 28089 / DSM 1075 / NRRL 1951 / Wisconsin 54-1255) (Penicillium chrysogenum): lys1 (O94225)
- Pyrococcus abyssi (strain GE5 / Orsay): PYRAB04360 (Q9V1J1)
- Pyrococcus horikoshii (strain ATCC 700860 / DSM 12428 / JCM 9974 / NBRC 100139 / OT-3): PH1727 (O59390)
- Rhodobacter capsulatus (Rhodopseudomonas capsulata): nifV (Q07179)
- Saccharolobus islandicus (strain L.S.2.15 / Lassen #1) (Sulfolobus islandicus): LS215_1332 (C3MPM7)
- Saccharolobus islandicus (strain M.14.25 / Kamchatka #1) (Sulfolobus islandicus): M1425_1245 (C3MYM1)
- Saccharolobus islandicus (strain M.16.27) (Sulfolobus islandicus): M1627_1295 (C3N5A3)
- Saccharolobus islandicus (strain M.16.4 / Kamchatka #3) (Sulfolobus islandicus): M164_1229 (C4KGW9)
- Saccharolobus islandicus (strain Y.G.57.14 / Yellowstone #1) (Sulfolobus islandicus): YG5714_1230 (C3NDV7)
- Saccharolobus islandicus (strain Y.N.15.51 / Yellowstone #2) (Sulfolobus islandicus): YN1551_1618 (C3NHU6)
- Saccharolobus solfataricus (strain ATCC 35092 / DSM 1617 / JCM 11322 / P2) (Sulfolobus solfataricus): SSO0977 (Q97ZE0)
- Saccharomyces cerevisiae (strain ATCC 204508 / S288c) (Baker's yeast): LYS20 (P48570), LYS21 (Q12122)
- Schizosaccharomyces pombe (strain 972 / ATCC 24843) (Fission yeast): lys4 (Q9Y823)
- Sulfolobus acidocaldarius (strain ATCC 33909 / DSM 639 / JCM 8929 / NBRC 15157 / NCIMB 11770): Saci_1304 (Q4J989)
- Sulfurisphaera tokodaii (strain DSM 16993 / JCM 10545 / NBRC 100140 / 7) (Sulfolobus tokodaii): STK_13010 (Q971S5)
- Thermus thermophilus (strain ATCC BAA-163 / DSM 7039 / HB27): lys20 (O87198)
- Yarrowia lipolytica (strain CLIB 122 / E 150) (Yeast) (Candida lipolytica): LYS1 (Q12726)
